lipase member J
KEGG ortholog K24216
Symbol: LIPJ
EC: 3.1.1.-

[Functional classification]
- KEGG Orthology (KO) > Not Included in Pathway or Brite > Unclassified: metabolism > Enzymes with EC numbers

[Genes in model organisms]
- Homo sapiens (human): LIPJ

[References]
- Toulza E et al. Large-scale identification of human genes implicated in epidermal barrier function. Genome Biol 8:R107 (2007) doi:10.1186/gb-2007-8-6-r107
